mcm4 (ZFIN:ZDB-GENE-030131-9544)
Organism: Danio rerio
Type: Gene Ontology causal activity model

Annotated activities:
- mcm4 has chromatin binding [PMID 18974873]
- mcm4 acts causally upstream of or within response to yeast [PMID 23947337]